A compound

Properties
- Formula: C21H24N2O4
- Exact mass: 368.1736
- Mol weight: 368.43

This compound is Uncarine A.
KEGG compound C17593

Cross-references
- CAS: 6899-73-6
- PubChem: 96023938
- KNApSAcK: C00025217
- NIKKAJI: J15.587J
